Automatic matches of the figure's words to Homo sapiens gene names (unchecked): DMGDH, CHDH, ALDH7A1, CPS1, BHMT, BHMT2, OTC, ASL, ARG1

Caption: One route (green arrows) for the initial catabolism of choline is mediated by intestinal microbes and leads to the formation of trimethylamine (TMA). TMA is efficiently absorbed from the gastrointestinal tract and subsequently oxidized by the liver to form trimethylamine N-oxide (TMAO) through reactions catalysed by one or more of the flavin monooxygenase (FMO) family of enzymes. Alternatively (red arrows), choline can be oxidized to betaine through reactions catalysed by choline dehydrogenase (CHDH) and betaine aldehyde dehydrogenase (ALDH7A1). Betaine (also known as trimethylglycine) is demethylated to form dimethylglycine via the betaine-homocysteine S-methyltransferase enzymes (BHMT, BHMT2). This reaction simultaneously converts homocysteine to methionine. Dimethylglycine dehydrogenase (DMGDH) subsequently demethylates dimethylglycine to form sarcosine, which is then converted to glycine by sarcosine dehydrogenase (SDH) after removal of the remaining methyl group. Glycine is metabolized by a group of enzymes known as the glycine cleavage complex (GCC), which is the major route in animals for glycine degradation and the formation of ammonia (NH3) and carbon dioxide (CO2). NH3 is converted to carbamoyl phosphate, which enters the urea cycle (blue arrows) through the rate-limiting reaction catalysed by carbamoyl-phosphate synthase 1 (CPS1), or can be converted back to glycine through the GCC. Carbamoyl phosphate is metabolized by ornithine transcarbamylase (OTC) to form citrulline and subsequently argininosuccinate through a reaction catalysed by argininosuccinate synthetase (ASS). This is followed by the formation of L-arginine by arginosuccinate lyase (ASL). L-Arginine is used as a substrate for the production of nitric oxide or metabolized by arginase (ARG1) to form urea for excretion and ornithine for re-entry back into the cycle. Metabolites that were available for analysis are shown in black, whereas unmeasured metabolites are shown in grey.
Paper: Genome-wide association study and targeted metabolomics identifies sex-specific association of CPS1 with coronary artery disease. Jaana A. Hartiala, et al. Nat Commun. 2016;7:10558. PMC4740183, Figure 3
Pathway figure: Genome-wide association study and targeted metabolomics identifies sex-specific association of CPS1 with coronary artery disease
